Type: synthetic organic

Targets:
1. BB3 receptor [BRS3] (agonist, selective; pEC50 6.6; human; PMID 28324017)
2. BB3 receptor [Brs3] (agonist; pEC50 7.0; rat; PMID 28324017)

Ligand: compound A [PMID: 28324017]